Relations of Homo sapiens KCNC1 in Comparative Toxicogenomics Database, through Pathway Commons
Pathway Commons computed the links between genes from records about chemicals. Many just mean that two genes share a chemical or a treatment in the cited papers.

KCNC1 has its expression controlled by NOG [PMID 27188386].
KCNC1 is affected by 4,4'-sulfonyldiphenol [PMID 31601247]; Arsenic [PMID 25304211]; Butylparaben [PMID 17121429]; Resveratrol [PMID 23557933]; Vanadium [PMID 19000753]; aflatoxin B1 [PMID 30157460]; all-trans-retinoic acid [PMID 21934132]; arsenite(3-) [PMID 23974009]; benzo[a]pyrene [PMID 27901495]; bis(2-ethylhexyl) phthalate [PMID 29945229, 31163220]; bisphenol A [PMID 31601247]; butanal [PMID 26079696]; cadmium atom [PMID 24284285]; dorsomorphin [PMID 27188386]; ethylparaben [PMID 37690743]; maleic acid [PMID 28392987]; methylmercury chloride [PMID 23179753]; methylparaben [PMID 17121429]; panobinostat [PMID 26272509, 27188386]; phenylmercury acetate [PMID 26272509, 27188386]; poly(amido amine) [PMID 23806026]; silicon dioxide [PMID 23806026, 25895662]; valproic acid [PMID 23179753, 25979313, 28001369, 29154799].